Organism: Aspergillus terreus (strain NIH 2624 / FGSC A1156)

Member: Probable esterase tazC, gene tazC, UniProt Q0CS97, EC 3.1.2.-
  Function: Probable esterase; part of the gene cluster that mediates the biosynthesis of azaterrilone A and other azaphilones, a class of fungal metabolites characterized by a highly oxygenated pyrano-quinone bicyclic core and exhibiting a broad range of bioactivities (PubMed:35398258). The first step of the pathway begins with the non-reducing polyketide synthase tazA that assembles one acetyl-CoA starter unit, five malonyl-CoA units, and catalyzes a series of Claisen condensations, methylation, PT-mediated cyclization, and finally releases the first hexaketide precursor through the R-domain. The tazA product then undergoes reduction on its terminal ketone and the following pyran-ring formation by yet undetermined enzyme(s). Dehydration and enoyl reduction, possibly involving the trans-enoyl reductase tazE leads to the next intermediate. TazD is predicted as an acetyltransferase and might catalyze the acetylation steps leading to the synthesis of azaterrilone A. Azaterrilone A is not the final product of the taz pathway and both the highly reducing polyketide synthase tazB and the dual enzyme tazHJ catalyze late steps of the pathway, leading to the production of the 2 final stereoisomers that contain additional polyketide modification whose structures have still to be determined (Probable).
  Evidence for the pathway: curator inference (PMID:35398258)
Member: Probable acetyltransferase tazD, gene tazD, UniProt Q0CS99, EC 2.3.2.-
  Function: Highly reducing polyketide synthase; part of the gene cluster that mediates the biosynthesis of azaterrilone A and other azaphilones, a class of fungal metabolites characterized by a highly oxygenated pyrano-quinone bicyclic core and exhibiting a broad range of bioactivities (PubMed:35398258). The first step of the pathway begins with the non-reducing polyketide synthase tazA that assembles one acetyl-CoA starter unit, five malonyl-CoA units, and catalyzes a series of Claisen condensations, methylation, PT-mediated cyclization, and finally releases the first hexaketide precursor through the R-domain. The tazA product then undergoes reduction on its terminal ketone and the following pyran-ring formation by yet undetermined enzyme(s). Dehydration and enoyl reduction, possibly involving the trans-enoyl reductase tazE leads to the next intermediate. TazD is predicted as an acetyltransferase and might catalyze the acetylation steps leading to the synthesis of azaterrilone A. Azaterrilone A is not the final product of the taz pathway and both the highly reducing polyketide synthase tazB and the dual enzyme tazHJ catalyze late steps of the pathway, leading to the production of the 2 final stereoisomers that contain additional polyketide modification whose structures have still to be determined (Probable).
  Evidence for the pathway: curator inference (PMID:35398258)
Member: Trans-enoyl reductase tazE, gene tazE, UniProt Q0CS94, EC 1.-.-.-
  Function: Trans-enoyl reductase; part of the gene cluster that mediates the biosynthesis of azaterrilone A and other azaphilones, a class of fungal metabolites characterized by a highly oxygenated pyrano-quinone bicyclic core and exhibiting a broad range of bioactivities (PubMed:35398258). The first step of the pathway begins with the non-reducing polyketide synthase tazA that assembles one acetyl-CoA starter unit, five malonyl-CoA units, and catalyzes a series of Claisen condensations, methylation, PT-mediated cyclization, and finally releases the first hexaketide precursor through the R-domain. The tazA product then undergoes reduction on its terminal ketone and the following pyran-ring formation by yet undetermined enzyme(s). Dehydration and enoyl reduction, possibly involving the trans-enoyl reductase tazE leads to the next intermediate. TazD is predicted as an acetyltransferase and might catalyze the acetylation steps leading to the synthesis of azaterrilone A. Azaterrilone A is not the final product of the taz pathway and both the highly reducing polyketide synthase tazB and the dual enzyme tazHJ catalyze late steps of the pathway, leading to the production of the 2 final stereoisomers that contain additional polyketide modification whose structures have still to be determined (Probable).
  Evidence for the pathway: curator inference (PMID:35398258)
Member: FAD-binding monooxygenase tazF, gene tazF, UniProt Q0CSA3, EC 1.14.13.-
  Cofactors: FAD
  Function: FAD-binding monooxygenase; part of the gene cluster that mediates the biosynthesis of azaterrilone A and other azaphilones, a class of fungal metabolites characterized by a highly oxygenated pyrano-quinone bicyclic core and exhibiting a broad range of bioactivities (PubMed:35398258). The first step of the pathway begins with the non-reducing polyketide synthase tazA that assembles one acetyl-CoA starter unit, five malonyl-CoA units, and catalyzes a series of Claisen condensations, methylation, PT-mediated cyclization, and finally releases the first hexaketide precursor through the R-domain. The tazA product then undergoes reduction on its terminal ketone and the following pyran-ring formation by yet undetermined enzyme(s). Dehydration and enoyl reduction, possibly involving the trans-enoyl reductase tazE leads to the next intermediate. TazD is predicted as an acetyltransferase and might catalyze the acetylation steps leading to the synthesis of azaterrilone A. Azaterrilone A is not the final product of the taz pathway and both the highly reducing polyketide synthase tazB and the dual enzyme tazHJ catalyze late steps of the pathway, leading to the production of the 2 final stereoisomers that contain additional polyketide modification whose structures have still to be determined (Probable).
  Evidence for the pathway: curator inference (PMID:35398258)
Member: FAD-linked oxidoreductase tazG, gene tazG, UniProt Q0CSA1, EC 1.-.-.-
  Cofactors: FAD
  Function: FAD-linked oxidoreductase; part of the gene cluster that mediates the biosynthesis of azaterrilone A and other azaphilones, a class of fungal metabolites characterized by a highly oxygenated pyrano-quinone bicyclic core and exhibiting a broad range of bioactivities (PubMed:35398258). The first step of the pathway begins with the non-reducing polyketide synthase tazA that assembles one acetyl-CoA starter unit, five malonyl-CoA units, and catalyzes a series of Claisen condensations, methylation, PT-mediated cyclization, and finally releases the first hexaketide precursor through the R-domain. The tazA product then undergoes reduction on its terminal ketone and the following pyran-ring formation by yet undetermined enzyme(s). Dehydration and enoyl reduction, possibly involving the trans-enoyl reductase tazE leads to the next intermediate. TazD is predicted as an acetyltransferase and might catalyze the acetylation steps leading to the synthesis of azaterrilone A. Azaterrilone A is not the final product of the taz pathway and both the highly reducing polyketide synthase tazB and the dual enzyme tazHJ catalyze late steps of the pathway, leading to the production of the 2 final stereoisomers that contain additional polyketide modification whose structures have still to be determined (Probable).
  Evidence for the pathway: curator inference (PMID:35398258)
Member: Dual trans-enoyl reductase/FAD-dependent monooxygenase tazHJ, gene tazHJ, UniProt Q0CS91, EC 1.-.-.-
  Function: Dual trans-enoyl reductase/FAD-dependent monooxygenase; part of the gene cluster that mediates the biosynthesis of azaterrilone A and other azaphilones, a class of fungal metabolites characterized by a highly oxygenated pyrano-quinone bicyclic core and exhibiting a broad range of bioactivities (PubMed:35398258). The first step of the pathway begins with the non-reducing polyketide synthase tazA that assembles one acetyl-CoA starter unit, five malonyl-CoA units, and catalyzes a series of Claisen condensations, methylation, PT-mediated cyclization, and finally releases the first hexaketide precursor through the R-domain. The tazA product then undergoes reduction on its terminal ketone and the following pyran-ring formation by yet undetermined enzyme(s). Dehydration and enoyl reduction, possibly involving the trans-enoyl reductase tazE leads to the next intermediate. TazD is predicted as an acetyltransferase and might catalyze the acetylation steps leading to the synthesis of azaterrilone A. Azaterrilone A is not the final product of the taz pathway and both the highly reducing polyketide synthase tazB and the dual enzyme tazHJ catalyze late steps of the pathway, leading to the production of the 2 final stereoisomers that contain additional polyketide modification whose structures have still to be determined (Probable).
  Evidence for the pathway: experimental (PMID:35398258)
Member: Cytochrome P450 monooxygenase tazI, gene tazI, UniProt Q0CS90, EC 1.-.-.-
  Cofactors: heme
  Function: Cytochrome P450 monooxygenase; part of the gene cluster that mediates the biosynthesis of azaterrilone A and other azaphilones, a class of fungal metabolites characterized by a highly oxygenated pyrano-quinone bicyclic core and exhibiting a broad range of bioactivities (PubMed:35398258). The first step of the pathway begins with the non-reducing polyketide synthase tazA that assembles one acetyl-CoA starter unit, five malonyl-CoA units, and catalyzes a series of Claisen condensations, methylation, PT-mediated cyclization, and finally releases the first hexaketide precursor through the R-domain. The tazA product then undergoes reduction on its terminal ketone and the following pyran-ring formation by yet undetermined enzyme(s). Dehydration and enoyl reduction, possibly involving the trans-enoyl reductase tazE leads to the next intermediate. TazD is predicted as an acetyltransferase and might catalyze the acetylation steps leading to the synthesis of azaterrilone A. Azaterrilone A is not the final product of the taz pathway and both the highly reducing polyketide synthase tazB and the dual enzyme tazHJ catalyze late steps of the pathway, leading to the production of the 2 final stereoisomers that contain additional polyketide modification whose structures have still to be determined (Probable).
  Evidence for the pathway: curator inference (PMID:35398258)
Member: FAD-linked oxidoreductase tazL, gene tazL, UniProt Q0CS92, EC 1.-.-.-
  Function: FAD-linked oxidoreductase; part of the gene cluster that mediates the biosynthesis of azaterrilone A and other azaphilones, a class of fungal metabolites characterized by a highly oxygenated pyrano-quinone bicyclic core and exhibiting a broad range of bioactivities (PubMed:35398258). The first step of the pathway begins with the non-reducing polyketide synthase tazA that assembles one acetyl-CoA starter unit, five malonyl-CoA units, and catalyzes a series of Claisen condensations, methylation, PT-mediated cyclization, and finally releases the first hexaketide precursor through the R-domain. The tazA product then undergoes reduction on its terminal ketone and the following pyran-ring formation by yet undetermined enzyme(s). Dehydration and enoyl reduction, possibly involving the trans-enoyl reductase tazE leads to the next intermediate. TazD is predicted as an acetyltransferase and might catalyze the acetylation steps leading to the synthesis of azaterrilone A. Azaterrilone A is not the final product of the taz pathway and both the highly reducing polyketide synthase tazB and the dual enzyme tazHJ catalyze late steps of the pathway, leading to the production of the 2 final stereoisomers that contain additional polyketide modification whose structures have still to be determined (Probable).
  Evidence for the pathway: curator inference (PMID:35398258)
Member: Azaphilone biosynthesis cluster protein M, gene tazM, UniProt Q0CSA0
  Function: Part of the gene cluster that mediates the biosynthesis of azaterrilone A and other azaphilones, a class of fungal metabolites characterized by a highly oxygenated pyrano-quinone bicyclic core and exhibiting a broad range of bioactivities (PubMed:35398258). The first step of the pathway begins with the non-reducing polyketide synthase tazA that assembles one acetyl-CoA starter unit, five malonyl-CoA units, and catalyzes a series of Claisen condensations, methylation, PT-mediated cyclization, and finally releases the first hexaketide precursor through the R-domain. The tazA product then undergoes reduction on its terminal ketone and the following pyran-ring formation by yet undetermined enzyme(s). Dehydration and enoyl reduction, possibly involving the trans-enoyl reductase tazE leads to the next intermediate. TazD is predicted as an acetyltransferase and might catalyze the acetylation steps leading to the synthesis of azaterrilone A. Azaterrilone A is not the final product of the taz pathway and both the highly reducing polyketide synthase tazB and the dual enzyme tazHJ catalyze late steps of the pathway, leading to the production of the 2 final stereoisomers that contain additional polyketide modification whose structures have still to be determined (Probable).
  Evidence for the pathway: curator inference (PMID:35398258)
Member: Short chain dehydrogenase tazN, gene tazN, UniProt Q0CS96, EC 1.1.1.-
  Function: Short chain dehydrogenase; part of the gene cluster that mediates the biosynthesis of azaterrilone A and other azaphilones, a class of fungal metabolites characterized by a highly oxygenated pyrano-quinone bicyclic core and exhibiting a broad range of bioactivities (PubMed:35398258). The first step of the pathway begins with the non-reducing polyketide synthase tazA that assembles one acetyl-CoA starter unit, five malonyl-CoA units, and catalyzes a series of Claisen condensations, methylation, PT-mediated cyclization, and finally releases the first hexaketide precursor through the R-domain. The tazA product then undergoes reduction on its terminal ketone and the following pyran-ring formation by yet undetermined enzyme(s). Dehydration and enoyl reduction, possibly involving the trans-enoyl reductase tazE leads to the next intermediate. TazD is predicted as an acetyltransferase and might catalyze the acetylation steps leading to the synthesis of azaterrilone A. Azaterrilone A is not the final product of the taz pathway and both the highly reducing polyketide synthase tazB and the dual enzyme tazHJ catalyze late steps of the pathway, leading to the production of the 2 final stereoisomers that contain additional polyketide modification whose structures have still to be determined (Probable).
  Evidence for the pathway: curator inference (PMID:35398258)
Member: O-methyltransferase tazO, gene tazO, UniProt Q0CS95, EC 2.1.1.-
  Function: O-methyltransferase; part of the gene cluster that mediates the biosynthesis of azaterrilone A and other azaphilones, a class of fungal metabolites characterized by a highly oxygenated pyrano-quinone bicyclic core and exhibiting a broad range of bioactivities (PubMed:35398258). The first step of the pathway begins with the non-reducing polyketide synthase tazA that assembles one acetyl-CoA starter unit, five malonyl-CoA units, and catalyzes a series of Claisen condensations, methylation, PT-mediated cyclization, and finally releases the first hexaketide precursor through the R-domain. The tazA product then undergoes reduction on its terminal ketone and the following pyran-ring formation by yet undetermined enzyme(s). Dehydration and enoyl reduction, possibly involving the trans-enoyl reductase tazE leads to the next intermediate. TazD is predicted as an acetyltransferase and might catalyze the acetylation steps leading to the synthesis of azaterrilone A. Azaterrilone A is not the final product of the taz pathway and both the highly reducing polyketide synthase tazB and the dual enzyme tazHJ catalyze late steps of the pathway, leading to the production of the 2 final stereoisomers that contain additional polyketide modification whose structures have still to be determined (Probable).
  Evidence for the pathway: curator inference (PMID:35398258)
Member: FAD-dependent monooxygenase tazP, gene tazP, UniProt Q0CS93, EC 1.-.-.-
  Cofactors: FAD
  Function: FAD-dependent monooxygenase; part of the gene cluster that mediates the biosynthesis of azaterrilone A and other azaphilones, a class of fungal metabolites characterized by a highly oxygenated pyrano-quinone bicyclic core and exhibiting a broad range of bioactivities (PubMed:35398258). The first step of the pathway begins with the non-reducing polyketide synthase tazA that assembles one acetyl-CoA starter unit, five malonyl-CoA units, and catalyzes a series of Claisen condensations, methylation, PT-mediated cyclization, and finally releases the first hexaketide precursor through the R-domain. The tazA product then undergoes reduction on its terminal ketone and the following pyran-ring formation by yet undetermined enzyme(s). Dehydration and enoyl reduction, possibly involving the trans-enoyl reductase tazE leads to the next intermediate. TazD is predicted as an acetyltransferase and might catalyze the acetylation steps leading to the synthesis of azaterrilone A. Azaterrilone A is not the final product of the taz pathway and both the highly reducing polyketide synthase tazB and the dual enzyme tazHJ catalyze late steps of the pathway, leading to the production of the 2 final stereoisomers that contain additional polyketide modification whose structures have still to be determined (Probable).
  Evidence for the pathway: curator inference (PMID:35398258)
Member: Non-reducing polyketide synthase terA, gene terA, UniProt Q0D1N9, EC 2.3.1.-
  3 malonyl-CoA + acetyl-CoA + 2 H(+) => orsellinate + 3 CO2 + 4 CoA [RHEA:62972] PMID:24816227
  Function: Non-reducing polyketide synthase; part of the gene cluster that mediates the biosynthesis of terrein, a fungal metabolite with ecological, antimicrobial, antiproliferative, and antioxidative activities (PubMed:24816227, PubMed:26173180). The first step in the pathway is performed by the polyketide synthase terA that produces 4-hydroxy-6-methylpyranon (4-HMP), orsellinic acid (OA), and 2,3-dehydro-6-hydroxymellein (2,3-dehydro-6-HM) by condensing acetyl-CoA with two, three, or four malonyl-CoA units, respectively (PubMed:24816227). 4-HMP and OA are not pathway intermediates, but are rather shunt or side products (PubMed:24816227). 2,3-dehydro-6-HM is further converted to 6-hydroxymellein (6-HM) by the 6-hydroxymellein synthase terB (PubMed:24816227). The monooxygenases terC and terD, the multicopper oxidase terE and the Kelch-like protein terF are then involved in the transformation of 6-HM to terrein (PubMed:24816227). Even if they are co-regulated with the other terrein cluster genes, terH and terI seem to be dispensable for terrein production; whereas one or both of the 2 transporters terG and terJ are probably required for efficient secretion of metabolites (PubMed:24816227).
  Evidence for the pathway: experimental (PMID:24816227, PMID:26173180)
Member: 6-hydroxymellein synthase terB, gene terB, UniProt Q0D1P0, EC 2.3.1.-
  Function: 6-hydroxymellein synthase; part of the gene cluster that mediates the biosynthesis of terrein, a fungal metabolite with ecological, antimicrobial, antiproliferative, and antioxidative activities (PubMed:24816227). The first step in the pathway is performed by the polyketide synthase terA that produces 4-hydroxy-6-methylpyranon (4-HMP), orsellinic acid (OA), and 2,3-dehydro-6-hydroxymellein (2,3-dehydro-6-HM) by condensing acetyl-CoA with two, three, or four malonyl-CoA units, respectively (PubMed:24816227). 4-HMP and OA are not pathway intermediates, but are rather shunt or side products (PubMed:24816227). 2,3-dehydro-6-HM is further converted to 6-hydroxymellein (6-HM) by the 6-hydroxymellein synthase terB (PubMed:24816227). The monooxygenases terC and terD, the multicopper oxidase terE and the Kelch-like protein terF are then involved in the transformation of 6-HM to terrein (PubMed:24816227). Even if they are co-regulated with the other terrein cluster genes, terH and terI seem to be dispensable for terrein production; whereas one or both of the 2 transporters terG and terJ are probably required for efficient secretion of metabolites (PubMed:24816227).
  Evidence for the pathway: experimental (PMID:24816227)
Member: FAD-dependent monooxygenase terC, gene terC, UniProt Q0D1P1, EC 1.-.-.-
  Cofactors: FAD
  Function: FAD-dependent monooxygenase; part of the gene cluster that mediates the biosynthesis of terrein, a fungal metabolite with ecological, antimicrobial, antiproliferative, and antioxidative activities (PubMed:24816227). The first step in the pathway is performed by the polyketide synthase terA that produces 4-hydroxy-6-methylpyranon (4-HMP), orsellinic acid (OA), and 2,3-dehydro-6-hydroxymellein (2,3-dehydro-6-HM) by condensing acetyl-CoA with two, three, or four malonyl-CoA units, respectively (PubMed:24816227). 4-HMP and OA are not pathway intermediates, but are rather shunt or side products (PubMed:24816227). 2,3-dehydro-6-HM is further converted to 6-hydroxymellein (6-HM) by the 6-hydroxymellein synthase terB (PubMed:24816227). The monooxygenases terC and terD, the multicopper oxidase terE and the Kelch-like protein terF are then involved in the transformation of 6-HM to terrein (PubMed:24816227). Even if they are co-regulated with the other terrein cluster genes, terH and terI seem to be dispensable for terrein production; whereas one or both of the 2 transporters terG or terJ are probably required for efficient secretion of metabolites (PubMed:24816227).
  Evidence for the pathway: experimental (PMID:24816227)
Member: FAD-dependent monooxygenase terD, gene terD, UniProt Q0D1P2, EC 1.-.-.-
  Cofactors: FAD
  Function: FAD-dependent monooxygenase; part of the gene cluster that mediates the biosynthesis of terrein, a fungal metabolite with ecological, antimicrobial, antiproliferative, and antioxidative activities (PubMed:24816227). The first step in the pathway is performed by the polyketide synthase terA that produces 4-hydroxy-6-methylpyranon (4-HMP), orsellinic acid (OA), and 2,3-dehydro-6-hydroxymellein (2,3-dehydro-6-HM) by condensing acetyl-CoA with two, three, or four malonyl-CoA units, respectively (PubMed:24816227). 4-HMP and OA are not pathway intermediates, but are rather shunt or side products (PubMed:24816227). 2,3-dehydro-6-HM is further converted to 6-hydroxymellein (6-HM) by the 6-hydroxymellein synthase terB (PubMed:24816227). The monooxygenases terC and terD, the multicopper oxidase terE and the Kelch-like protein terF are then involved in the transformation of 6-HM to terrein (PubMed:24816227). Even if they are co-regulated with the other terrein cluster genes, terH and terI seem to be dispensable for terrein production; whereas one or both of the 2 transporters terG and terJ are probably required for efficient secretion of metabolites (PubMed:24816227).
  Evidence for the pathway: experimental (PMID:24816227)
Member: Multicopper oxidase terE, gene terE, UniProt Q0D1P3, EC 1.-.-.-
  Function: Multicopper oxidase; part of the gene cluster that mediates the biosynthesis of terrein, a fungal metabolite with ecological, antimicrobial, antiproliferative, and antioxidative activities (PubMed:24816227). The first step in the pathway is performed by the polyketide synthase terA that produces 4-hydroxy-6-methylpyranon (4-HMP), orsellinic acid (OA), and 2,3-dehydro-6-hydroxymellein (2,3-dehydro-6-HM) by condensing acetyl-CoA with two, three, or four malonyl-CoA units, respectively (PubMed:24816227). 4-HMP and OA are not pathway intermediates, but are rather shunt or side products (PubMed:24816227). 2,3-dehydro-6-HM is further converted to 6-hydroxymellein (6-HM) by the 6-hydroxymellein synthase terB (PubMed:24816227). The monooxygenases terC and terD, the multicopper oxidase terE and the Kelch-like protein terF are then involved in the transformation of 6-HM to terrein (PubMed:24816227). Even if they are co-regulated with the other terrein cluster genes, terH and terI seem to be dispensable for terrein production; whereas one or both of the 2 transporters terG and terJ are probably required for efficient secretion of metabolites (PubMed:24816227).
  Evidence for the pathway: experimental (PMID:24816227)
Member: Kelch-like protein terF, gene terF, UniProt Q0D1P4
  Function: Kelch-like protein; part of the gene cluster that mediates the biosynthesis of terrein, a fungal metabolite with ecological, antimicrobial, antiproliferative, and antioxidative activities (PubMed:24816227). The first step in the pathway is performed by the polyketide synthase terA that produces 4-hydroxy-6-methylpyranon (4-HMP), orsellinic acid (OA), and 2,3-dehydro-6-hydroxymellein (2,3-dehydro-6-HM) by condensing acetyl-CoA with two, three, or four malonyl-CoA units, respectively (PubMed:24816227). 4-HMP and OA are not pathway intermediates, but are rather shunt or side products (PubMed:24816227). 2,3-dehydro-6-HM is further converted to 6-hydroxymellein (6-HM) by the 6-hydroxymellein synthase terB (PubMed:24816227). The monooxygenases terC and terD, the multicopper oxidase terE and the Kelch-like protein terF are then involved in the transformation of 6-HM to terrein (PubMed:24816227). Even if they are co-regulated with the other terrein cluster genes, terH and terI seem to be dispensable for terrein production; whereas one or both of the 2 transporters terG and terJ are probably required for efficient secretion of metabolites (PubMed:24816227).
  Evidence for the pathway: experimental (PMID:24816227)
Member: Nonribosomal peptide synthetase tpzA, gene tpzB, UniProt Q0CG34, EC 6.3.2.-
  Function: Nonribosomal peptide synthetase; part of the gene cluster that mediates the biosynthesis of terreazepine, (PubMed:32843555). The first step of terreazepine biosynthesis is catalyzed by the indoleamine 2,3-dioxygenase tpzB which produces N-formyl-kynurenine through the catabolism of tryptophan (PubMed:32843555). The two-module NRPS tpzA then utilizes anthranilate and kynurenine to assemble terreazepine (PubMed:32843555). The first adenylation domain of tpzA (A1) loads anthranilate onto the T1 domain, while A2 loads kynurenine, generated through spontaneous nonenzymatic deformylation of the tzpB-supplied N-formyl-kynurenine (PubMed:32843555). TpzA produces a 2:1 mixture of S-R enantiomers, which suggests that the A2 domain accepts both D- and L-kynurenine (PubMed:32843555). The peptide bond formation between the tethered amino acids is catalyzed by the first condensation domain (C1) between anthranilate's carbonyl carbon and kynurenine's aliphatic primary amine (PubMed:32843555). The second C domain (C2) catalyzes the final cyclization event between the aromatic amine of kynurenine and the tethered carbonyl carbon, yielding the final terreazepine product (PubMed:32843555). The T3 domain may facilitate the interaction with downstream tailoring enzymes (PubMed:32843555).
  Evidence for the pathway: experimental (PMID:32843555)
Member: Indoleamine 2,3-dioxygenase tpzB, gene tpzB, UniProt Q0CG33, EC 1.13.11.52
  D-tryptophan + O2 = N-formyl-D-kynurenine [RHEA:14189]
  L-tryptophan + O2 = N-formyl-L-kynurenine [RHEA:24536]
  Cofactors: heme
  Function: Indoleamine 2,3-dioxygenase; part of the gene cluster that mediates the biosynthesis of terreazepine, (PubMed:32843555). The first step of terreazepine biosynthesis is catalyzed by the indoleamine 2,3-dioxygenase tpzB which produces N-formyl-kynurenine through the catabolism of tryptophan (PubMed:32843555). The two-module NRPS tpzA then utilizes anthranilate and kynurenine to assemble terreazepine (PubMed:32843555). The first adenylation domain of tpzA (A1) loads anthranilate onto the T1 domain, while A2 loads kynurenine, generated through spontaneous nonenzymatic deformylation of the tzpB-supplied N-formyl-kynurenine (PubMed:32843555). TpzA produces a 2:1 mixture of S-R enantiomers, which suggests that the A2 domain accepts both D- and L-kynurenine (PubMed:32843555). The peptide bond formation between the tethered amino acids is catalyzed by the first condensation domain (C1) between anthranilate's carbonyl carbon and kynurenine's aliphatic primary amine (PubMed:32843555). The second C domain (C2) catalyzes the final cyclization event between the aromatic amine of kynurenine and the tethered carbonyl carbon, yielding the final terreazepine product (PubMed:32843555). The T3 domain may facilitate the interaction with downstream tailoring enzymes (PubMed:32843555).
  Evidence for the pathway: experimental (PMID:32843555)
Member: Tyrosinase P, gene tyrP, UniProt Q0CRX0, EC 1.14.18.-
  aspulvinone E + O2 => (5Z)-3-(3,4-dihydroxyphenyl)-5-[(3,4-dihydroxyphenyl)methylidene]-5-oxo-2,5-dihydrofuran-3-olate [RHEA:74195] PMID:27133313
  aspulvinone E + O2 => (2Z)-2-[(3,4-dioxocyclohexa-1,5-dien-1-yl)methylidene]-4-(4-hydroxyphenyl)-5-oxo-2,5-dihydrofuran-3-olate + H2O [RHEA:74199] PMID:27133313
  Cofactors: Cu(2+)
  Regulation: Activity is inhibited by the presence of dithiothreitol (DTT).
  Location: Endoplasmic reticulum lumen. Golgi apparatus lumen
  Function: Tyrosinase; part of the gene cluster that mediates the biosynthesis of Asp-melanin, a pigment that confers resistance against UV light and hampers phagocytosis by soil amoeba (PubMed:27133313, PubMed:28791090, PubMed:29270299). The nonribosomal peptide synthase melA converts 4-hydroxyphenylpyruvate (4-HPPA) to aspulvinone E (PubMed:27133313, PubMed:29270299). The tyrosinase tyrP then performs hydroxylations of both aromatic moieties of aspulvinone E (PubMed:27133313). The product of tyrP is highly unstable, and, due to the high reactivity of methides and ortho-diquinones, the polymeric Asp-melanin forms spontaneously (PubMed:27133313).
  Evidence for the pathway: experimental (PMID:27133313, PMID:28791090)

Pathway: Secondary metabolite biosynthesis in Aspergillus terreus (strain NIH 2624 / FGSC A1156). (part 3 of 3)
